a D-guloside (cpd38604) in ModelSEED biochemistry

formula C6H11O6R, charge 0; SMILES *OC1O[C@H](CO)[C@H](O)[C@@H](O)[C@H]1O

Synonyms: D-gulopyranoside; D-gulopyranosides; D-gulosides

MetaCyc D-gulosides; ChEBI 145014

Consumed in:
- NAD + a D-guloside <=> NADH + H+ + a 3-dehydro-D-guloside (rxn55114)
- NAD + a D-guloside <=> NADH + H+ (rxn60419)